DTMP biosynthesis via salvage pathway: steps and enzymes across species

Class: Pyrimidine metabolism. Curated in 104 organisms.

Sub-pathway: dTMP from thymine
Step 1 of 2:
- Thymidine phosphorylase (EC 2.4.2.4), 103 proteins: thymidine + phosphate = 2-deoxy-alpha-D-ribose 1-phosphate + thymine
- Uridine and thymidine phosphorylase (EC 2.4.2.2), 1 protein: uridine + phosphate = alpha-D-ribose 1-phosphate + uracil; thymidine + phosphate = 2-deoxy-alpha-D-ribose 1-phosphate + thymine; 2'-deoxyuridine + phosphate = 2-deoxy-alpha-D-ribose 1-phosphate + uracil
